Bilirubin
Mus musculus, Comparative Toxicogenomics Database, MeSH D001663

Bilirubin results in decreased activity of protein:
- Cyp1a2, Cyp2a5 (PMID 16183037)

Bilirubin results in increased cleavage of protein:
- Casp3 (PMID 23628428)

Bilirubin results in increased expression of mRNA:
- Cyp2a5 (PMID 23628428)

Bilirubin results in increased expression of protein:
- Cyp2a5 (PMID 23628428)

Bilirubin results in increased stability of protein:
- Cyp2a5 (PMID 21871474)

Bilirubin affects the localization of protein:
- Nfe2l2 (PMID 23628428)

Interactions in context:
- [[Bilirubin binds to and results in increased activity of AHR protein] which binds to CYP1A promoter] which results in increased expression of CYP1A mRNA (PMID 18187559)
- 4-phenylbutyric acid inhibits the reaction [Bilirubin results in increased expression of ATF6 mRNA] (PMID 27578021)
- Bilirubin promotes the reaction [Iron-Dextran Complex results in increased expression of BCL2L1 protein] (PMID 20709802)
- 4-phenylbutyric acid inhibits the reaction [Bilirubin results in increased cleavage of CASP3 protein] (PMID 27578021)
- Bilirubin inhibits the reaction [Iron-Dextran Complex results in increased activity of CASP3 protein] (PMID 20709802)
- CYP2A5 protein inhibits the reaction [Bilirubin results in increased cleavage of CASP3 protein] (PMID 23628428)
- Bilirubin promotes the reaction [NFE2L2 protein results in increased expression of CYP2A5 mRNA] (PMID 23628428)
- Bilirubin results in increased expression of and results in increased activity of CYP2A5 protein (PMID 21871474)
- CYP2A5 protein affects the degradation of Bilirubin (PMID 25478736)
- CYP2A5 protein results in increased degradation of Bilirubin (PMID 16183037, 21871474, 23628428)
- CYP2A5 protein results in increased oxidation of Bilirubin (PMID 21871474, 22465937)
- [CYP2A5 protein results in increased oxidation of Bilirubin] which results in increased chemical synthesis of Biliverdine (PMID 21871474)
- 4-phenylbutyric acid inhibits the reaction [Bilirubin results in increased expression of DDIT3 mRNA] (PMID 27578021)
- [Bilirubin co-treated with Rotenone] promotes the reaction [Cannabidiol results in increased expression of DDIT3 mRNA] (PMID 32033040)
- Bilirubin inhibits the reaction [Cannabidiol results in increased expression of DDIT3 mRNA] (PMID 32033040)
- [lead nitrate co-treated with EIF2AK1 gene mutant form] results in increased abundance of Bilirubin (PMID 25411909)
- FGF15 gene mutant form results in increased abundance of Bilirubin (PMID 24699334)
- Bilirubin inhibits the reaction [Cannabidiol results in increased expression of HMOX1 mRNA] (PMID 32033040)
- [Rotenone co-treated with Bilirubin] inhibits the reaction [Cannabidiol results in increased expression of HMOX1 mRNA] (PMID 32033040)
- sodium arsenite promotes the reaction [HMOX1 protein results in increased chemical synthesis of Bilirubin] (PMID 22688006)
- HMOX2 affects the abundance of Bilirubin (PMID 16181104)
- 4-phenylbutyric acid inhibits the reaction [Bilirubin results in increased expression of HSPA5 mRNA] (PMID 27578021)
- Bilirubin inhibits the reaction [[Cannabidiol co-treated with Rotenone] results in increased expression of HSPA5 mRNA] (PMID 32033040)
- Bilirubin inhibits the reaction [Cannabidiol results in increased expression of IL6 mRNA] (PMID 32033040)
- [Rotenone co-treated with Bilirubin] inhibits the reaction [Cannabidiol results in increased expression of IL6 mRNA] (PMID 32033040)
- MET gene mutant form results in increased secretion of Bilirubin (PMID 27394961)
- NR1I2 protein affects the abundance of Bilirubin (PMID 15726644)
- NR1I2 protein affects the transport of Bilirubin (PMID 15726644)
- 4-phenylbutyric acid inhibits the reaction [Bilirubin results in increased expression of PARP1 protein modified form] (PMID 27578021)
- 4-phenylbutyric acid inhibits the reaction [Bilirubin results in increased expression of TNF mRNA] (PMID 27578021)
- [VWF protein affects the susceptibility to 1-Naphthylisothiocyanate] which affects the abundance of Bilirubin (PMID 34619301)
- 4-phenylbutyric acid inhibits the reaction [Bilirubin results in increased expression of XBP1 mRNA] (PMID 27578021)

Effects on cell and tissue processes:
- [1-Naphthylisothiocyanate results in increased bilirubin transport] which results in increased secretion of Bilirubin, in Serum (PMID 29660435)
- [Acetaminophen results in increased bilirubin transport] which results in increased abundance of Bilirubin, in Serum (PMID 27161652, 29697884)
- [Acetaminophen results in increased bilirubin transport] which results in increased secretion of Bilirubin, in Serum (PMID 27866976)
- Biflavonoids inhibits the reaction [[Acetaminophen results in increased bilirubin transport] which results in increased abundance of Bilirubin], in Serum (PMID 27161652)
- [Carbon Tetrachloride affects bilirubin transport] which results in increased abundance of Bilirubin, in Blood (PMID 29250925)
- [Carbon Tetrachloride results in increased bilirubin transport] which results in increased abundance of Bilirubin, in Serum (PMID 27318789)
- cucurbitacin B inhibits the reaction [[Carbon Tetrachloride affects bilirubin transport] which results in increased abundance of Bilirubin], in Blood (PMID 29250925)
- lophirone B inhibits the reaction [[Acetaminophen results in increased bilirubin transport] which results in increased abundance of Bilirubin], in Serum (PMID 29697884)
- lophirone C inhibits the reaction [[Acetaminophen results in increased bilirubin transport] which results in increased abundance of Bilirubin], in Serum (PMID 29697884)
- obeticholic acid inhibits the reaction [[1-Naphthylisothiocyanate results in increased bilirubin transport] which results in increased secretion of Bilirubin], in Serum (PMID 29660435)
- puerarin inhibits the reaction [[Carbon Tetrachloride results in increased bilirubin transport] which results in increased abundance of Bilirubin], in Serum (PMID 27318789)
- Rosiglitazone inhibits the reaction [[Acetaminophen results in increased bilirubin transport] which results in increased secretion of Bilirubin], in Serum (PMID 27866976)
- Silymarin inhibits the reaction [[Carbon Tetrachloride affects bilirubin transport] which results in increased abundance of Bilirubin], in Blood (PMID 29250925)
- yangonin inhibits the reaction [[1-Naphthylisothiocyanate results in increased bilirubin transport] which results in increased secretion of Bilirubin], in Serum (PMID 29660435)
- Bilirubin inhibits the reaction [Hydrogen Peroxide results in decreased cell population proliferation], in Pulmonary Alveoli, Epithelial Cells, Cell Line (PMID 22138401)
- Bilirubin inhibits the reaction [[Rotenone co-treated with Cannabidiol] results in decreased cellular metabolic process], in Neurons, Cell Line, Tumor (PMID 32033040)
- [Zinc Oxide affects dicarboxylic acid metabolic process] which affects the abundance of Bilirubin, in Serum (PMID 33236829)
- 2,2'-dihydroxychalcone promotes the reaction [[Hemin results in increased heme catabolic process] which results in increased abundance of Bilirubin], in Microglia, Cell Line (PMID 23942037)
- 2-tert-butylhydroquinone promotes the reaction [[Hemin results in increased heme catabolic process] which results in increased abundance of Bilirubin], in Microglia, Cell Line (PMID 23942037)
- [2-tert-butylhydroquinone results in increased heme catabolic process] which results in increased abundance of Bilirubin, in Microglia, Cell Line (PMID 23942037)
- carnosol promotes the reaction [[Hemin results in increased heme catabolic process] which results in increased abundance of Bilirubin], in Microglia, Cell Line (PMID 23942037)
- [carnosol results in increased heme catabolic process] which results in increased abundance of Bilirubin, in Microglia, Cell Line (PMID 23942037)
- cobaltiprotoporphyrin promotes the reaction [[Hemin results in increased heme catabolic process] which results in increased abundance of Bilirubin], in Microglia, Cell Line (PMID 23942037)
- [cobaltiprotoporphyrin results in increased heme catabolic process] which results in increased abundance of Bilirubin, in Microglia, Cell Line (PMID 23942037)
- [Curcumin co-treated with piperine] promotes the reaction [[Hemin results in increased heme catabolic process] which results in increased abundance of Bilirubin], in Microglia, Cell Line (PMID 23942037)
- [[Curcumin co-treated with piperine] results in increased heme catabolic process] which results in increased abundance of Bilirubin, in Microglia, Cell Line (PMID 23942037)
- [Hemin results in increased heme catabolic process] which results in increased abundance of Bilirubin, in Microglia, Cell Line (PMID 23942037)
- salvin promotes the reaction [[Hemin results in increased heme catabolic process] which results in increased abundance of Bilirubin], in Microglia, Cell Line (PMID 23942037)
- [salvin results in increased heme catabolic process] which results in increased abundance of Bilirubin, in Microglia, Cell Line (PMID 23942037)
- [Tetrachlorodibenzodioxin results in increased heme catabolic process] which results in increased abundance of Bilirubin, in Serum (PMID 28213091)
- [Tetrachlorodibenzodioxin results in increased heme catabolic process] which results in increased abundance of Bilirubin, in Urine (PMID 28213091)
- 8-oxoberberine promotes the reaction [[[Lipopolysaccharides co-treated with Galactosamine] results in increased hemoglobin metabolic process] which results in increased abundance of Bilirubin], in Liver (PMID 35691465)
- Hemin promotes the reaction [[[Lipopolysaccharides co-treated with Galactosamine] results in increased hemoglobin metabolic process] which results in increased abundance of Bilirubin], in Liver (PMID 35691465)
- [[Lipopolysaccharides co-treated with Galactosamine] results in increased hemoglobin metabolic process] which results in increased abundance of Bilirubin, in Liver (PMID 35691465)
- zinc protoporphyrin inhibits the reaction [8-oxoberberine promotes the reaction [[[Lipopolysaccharides co-treated with Galactosamine] results in increased hemoglobin metabolic process] which results in increased abundance of Bilirubin]], in Liver (PMID 35691465)
- [[Benzo(a)pyrene co-treated with 4-(N-methyl-N-nitrosamino)-1-(3-pyridyl)-1-butanone] affects metabolic process] which affects the abundance of Bilirubin, in Feces (PMID 33939976)
- [[Cadmium results in decreased multicellular organismal homeostasis] which affects porphyrin-containing compound metabolic process] which affects the abundance of Bilirubin, in Body Regions (PMID 31491373)
- [Bilirubin co-treated with Cannabidiol] inhibits the reaction [Rotenone results in increased neuron death], in Embryo, Mammalian, Mesencephalon, Dopaminergic Neurons (PMID 32033040)
- [Cannabidiol co-treated with Bilirubin] inhibits the reaction [Rotenone results in decreased neuron projection extension], in Embryo, Mammalian, Mesencephalon, Dopaminergic Neurons (PMID 32033040)
- [cyanoginosin-LA affects porphyrin-containing compound metabolic process] which results in increased abundance of Bilirubin, in Serum (PMID 33498948)
- [cyanoginosin LR affects porphyrin-containing compound metabolic process] which results in increased abundance of Bilirubin, in Serum (PMID 26984711)
- 4-phenylbutyric acid inhibits the reaction [Bilirubin results in increased positive regulation of cell death], in Neural Stem Cells, Cell Line, Tumor (PMID 27578021)
- DDIT3 gene mutant form inhibits the reaction [Bilirubin results in increased positive regulation of cell death], in Embryo, Mammalian, Fibroblasts, Cells, Cultured (PMID 27578021)
